Reaction catalysed:
- lithocholate + reduced [NADPH--hemoprotein reductase] + O2 = 6beta-hydroxylithocholate + oxidized [NADPH--hemoprotein reductase] + H2O + H(+)
Rhea reactions: lithocholate + reduced [NADPH--hemoprotein reductase] + O2 = 6beta-hydroxylithocholate + oxidized [NADPH--hemoprotein reductase] + H2O + H(+) (RHEA:18857)
Cofactors recorded on its proteins: heme (1)

Swiss-Prot proteins (1 in 1 organisms):
- Mesocricetus auratus (Golden hamster): CYP3A10 (Q64148)

This is EC 1.14.14.138, lithocholate 6beta-hydroxylase.
Other names: 6beta-hydroxylase; cytochrome P450 3A10; lithocholate 6beta-monooxygenase; lithocholic acid 6beta-hydroxylase
Class: Oxidoreductases (EC 1.-.-.-) > Acting on paired donors, with incorporation or reduction of molecular oxygen. The oxygen incorporated need not be derived from O2 (EC 1.14.-.-) > With reduced flavin or flavoprotein as one donor, and incorporation of one atom of oxygen (EC 1.14.14.-)
Comments:
- A cytochrome P450 (heme-thiolate) protein from Mesocricetus auratus (golden hamster).
- Expression of the gene for this enzyme is 50-fold higher in male compared to female hamsters.
- Formerly EC 1.14.13.94.
